Regulon: ZAT6 regulon
Species: Arabidopsis thaliana
Database: AGRIS AtRegNet
Regulator gene: AT5G04340, 6

Activated targets (1):
- GSH1 (AT4G23100), glutamate-cysteine ligase: direct, PMID 26983992
